SLC34A3 mutation
KEGG variant 142680v1, Homo sapiens
Type: Loss of function
Gene: SLC34A3  sodium-dependent phosphate transport protein 2C

Variations:
- mutations; OmimVar: 609826

Networks:
- Hormone/cytokine signaling (nt06325)

Diseases:
- Hypophosphatemic rickets (H00214)

References:
- Lorenz-Depiereux B et al. Hereditary hypophosphatemic rickets with hypercalciuria is caused by mutations in the sodium-phosphate cotransporter gene SLC34A3. Am J Hum Genet 78:193-201 (2006) PMID:16358215
